Ankrah2021 - Genome scale metabolic model of Drosophila gut microbe Acetobacter pomorum (BioModels MODEL2002040003): Amino sugar and nucleotide sugar metabolism
Organism: Acetobacter pomorum
1 reaction and 1 gene.

- N,N'-diacetylchitobiose + H2O -> 2 N-Acetyl-D-glucosamine in the cytoplasm. Beta-N-acetylhexosaminidase, cytosol (EC 3.2.1.52), encoded by ApDm4_0327.